Curated chemical-gene interactions, Comparative Toxicogenomics Database
Organism: Rattus norvegicus

Effects on cell and tissue processes:
- [bis(2-ethylhexyl) 2,3,4,5-tetrabromophthalate affects cellular metabolic process] which results in increased abundance of the compound, in Serum (PMID 38969211)
- [colistinmethanesulfonic acid affects deoxycytidine metabolic process] which results in decreased abundance of the compound, in Liver (PMID 35189178)
- [Indomethacin affects deoxycytidine metabolic process] which results in decreased abundance of the compound, in Liver (PMID 36868495)
- [Indomethacin affects deoxycytidine metabolic process] which results in decreased abundance of the compound, in Urine (PMID 36868495)
- [Indomethacin affects deoxycytidine metabolic process] which results in decreased abundance of the compound, in Serum (PMID 36868495)

Compound: Deoxycytidine (MeSH D003841)
